A compound

## Properties
- Formula: C15H20O2
- Exact mass: 232.1463
- Mol weight: 232.32

## Classification
- Phytochemical compounds > Terpenoids > Sesquiterpenoids (C15) > Others

Name of this compound: Eremofrullanolide
KEGG compound C09408

## Cross-references
- CAS: 62870-69-3
- PubChem: 11599
- ChEBI: 4817
- KNApSAcK: C00003258
- NIKKAJI: J18.158G
